Pathway figure: Thrombolytic-induced angioedema
Paper: Alteplase and Angioedema: Can Clinical Exome Sequencing Redefine the Paradigm?. Marina Tarsitano, et al. Life (Basel). 2026 Feb;16(2). PMC12942441, F1

Caption: Pathway of thrombolytic-induced angioedema. Thrombolytic agents (Alteplase/Tenecteplase) activate plasmin, which mediates therapeutic fibrinolysis but also triggers adverse pro-edema cascades. These include activation of the contact system (releasing bradykinin/BK), the complement system (releasing histamine/HIST), and depletion of the C1-inhibitor (C1-INH ↓), which removes a key regulatory brake. Bradykinin and histamine synergistically activate vascular B2 and H1 receptors, increasing vascular permeability. Plasmin also degrades BK, creating a dynamic balance. The net effect of these amplified pathways is the clinical manifestation of angioedema. This diagram is conceptually aligned with the t-PA/plasminogen activation pathway described by Napolitano and Montuori [3]. Down arrow (↓) at C1-INH: Indicates that plasmin cleaves and inactivates C1-inhibitor, causing its levels to decrease. Up arrow (↑) at BK: Shows that reduced C1-INH activity results in excessive bradykinin (BK) generation and accumulation, which drives the pro-edema pathway through B2 receptor activation
